# Hereditary Breast and Ovarian Cancer Syndrome
Organism: Homo sapiens
Source: DisGeNet, disease

Members (14):
BARD1, BRCA1, BRCA2, BRIP1, CHEK2, MRE11, NBN, PALB2, PTEN, RAD50, RAD51, RAD51C, RAD51D, TP53